A human disease entry

Genes:
SLC19A1 (solute carrier family 19 member 1)

Pathways:
Vitamin digestion and absorption (hsa04977)

This disease is Folate-responsive megaloblastic anemia.
KEGG disease H02699
Category: Inherited metabolic disorder

Folate-responsive megaloblastic anemia (MEGAF) is a severe recurrent megaloblastic anemia caused by mutations in SLC19A1. It has been reported that the laboratory abnormalities and clinical signs were normalized only after adding folic acid to the patient's therapy. SLC19A1 encodes the reduced folate carrier (RFC) that facilitates the cellular uptake of anionic folates.

Classification:
Human diseases in ICD-11 classification > 05 Endocrine, nutritional or metabolic diseases > Metabolic disorders > Disorders of metabolite absorption or transport > 5C63  Disorders of vitamin or non-protein cofactor absorption or transport

Cross-references:
ICD-11: 5C63.Y
OMIM: 601775

References:
Svaton M et al. A homozygous deletion in the SLC19A1 gene as a cause of folate-dependent recurrent megaloblastic anemia. Blood 135:2427-2431 (2020) doi:10.1182/blood.2019003178
